MNXR167790: reaction in the MetaNetX namespace

Reaction: H(+) (MNXM1) + ADP (MNXM40333) + 1-hexadecanoyl-2-(5Z,8Z,11Z,14Z-eicosatetraenoyl)-sn-glycero-3-phosphate (MNXM66487) = ATP (MNXM3) + 1-hexadecanoyl-2-(5Z,8Z,11Z,14Z-eicosatetraenoyl)-sn-glycerol (MNXM49391)
Mass and charge balanced.
Compounds:
- H(+) (MNXM1; mnx:PROTON), H, charge 1, SMILES [H+]
- ADP (MNXM40333; chebi:456216), C10H12N5O10P2, charge -3, SMILES NC1=NC=NC2=C1N=CN2[C@@H]1O[C@H](COP(=O)([O-])OP(=O)([O-])[O-])[C@@H](O)[C@H]1O
- 1-hexadecanoyl-2-(5Z,8Z,11Z,14Z-eicosatetraenoyl)-sn-glycero-3-phosphate (MNXM66487; chebi:72864), C39H67O8P, charge -2, SMILES CCCCC/C=C\C/C=C\C/C=C\C/C=C\CCCC(=O)O[C@H](COC(=O)CCCCCCCCCCCCCCC)COP(=O)([O-])[O-]
- ATP (MNXM3; chebi:30616), C10H12N5O13P3, charge -4, SMILES NC1=NC=NC2=C1N=CN2[C@@H]1O[C@H](COP(=O)([O-])OP(=O)([O-])OP(=O)([O-])[O-])[C@@H](O)[C@H]1O
- 1-hexadecanoyl-2-(5Z,8Z,11Z,14Z-eicosatetraenoyl)-sn-glycerol (MNXM49391; chebi:77096), C39H68O5, charge 0, SMILES CCCCC/C=C\C/C=C\C/C=C\C/C=C\CCCC(=O)O[C@@H](CO)COC(=O)CCCCCCCCCCCCCCC

The same reaction in each source database:
- Rhea 40335: 1-hexadecanoyl-2-(5Z,8Z,11Z,14Z-eicosatetraenoyl)-sn-glycerol + ATP = 1-hexadecanoyl-2-(5Z,8Z,11Z,14Z-eicosatetraenoyl)-sn-glycero-3-phosphate + ADP + H(+)
